Curated chemical-gene interactions, Comparative Toxicogenomics Database
Organism: organism not stated

The compound results in decreased activity of protein:
- NOS1 (PMID 11006970)

Compound: 3-bromo-7-nitroindazole (MeSH C106731)
